Caption: Wood-Ljungdahl pathway and pathways for acetate and ethanol formation. (A) Shown is the detailed representation of the Wood-Ljungdahl pathway explicitly summarizing the reducing equivalents required for carbon fixation. (B) Pathway showing acetate formation and ethanol formation from acetyl-coA. Reaction abbreviations: FDH7 (formate dehydrogenase), FTHFLi (formate-tetrahydrofolate ligase), MTHFC (methenyltetrahydrofolate cyclohydrolase), MTHFD (methylenetetrahydrofolate dehydrogenase (NADP)), MTHFR5 (5,10-methylenetetrahydrofolate reductase (Ferredoxin) Electron bifurcating), METR (Methyltetrahydrofolate:corrinoid/iron-sulfur protein methyltransferase), CODH_ACS (CODH/Acetyl-CoA synthase), PTAr (phospotransacetylase), ACKr (acetate kinase), ACALD (acetaldehyde dehydrogenase), ALCD2x (ethanol dehydrogenase). Yellow nodes indicate the oxidized form of reducing equivalents and blue nodes indicate the reduced form.
Paper: Characterizing acetogenic metabolism using a genome-scale metabolic reconstruction of Clostridium ljungdahlii. Harish Nagarajan, et al. Microb Cell Fact. 2013;12:118-118. PMC4222884, F4
Pathway figure: Wood-Ljungdahl pathway and pathways for acetate and ethanol formation
